lipopolysaccharide, E coli O55-B5 (part 6 of 12)
Mus musculus, Comparative Toxicogenomics Database, MeSH C482199

- butyloxycarbonyl-phenylalanyl-leucyl-phenylalanyl-leucyl-phenylalanine inhibits the reaction [lipoxin A4 inhibits the reaction [lipopolysaccharide, E coli O55-B5 results in increased activity of MPO protein]] (PMID 29969931)
- corynoline inhibits the reaction [lipopolysaccharide, E coli O55-B5 results in increased secretion of MPO protein] (PMID 34477289)
- Dexamethasone inhibits the reaction [lipopolysaccharide, E coli O55-B5 results in increased activity of MPO protein] (PMID 30849337)
- [Galactosamine co-treated with lipopolysaccharide, E coli O55-B5] results in increased expression of MPO protein (PMID 28887131)
- genipin inhibits the reaction [lipopolysaccharide, E coli O55-B5 results in increased activity of MPO protein] (PMID 27262946)
- geraniol inhibits the reaction [[lipopolysaccharide, E coli O55-B5 co-treated with Galactosamine] results in increased activity of MPO protein] (PMID 30550845)
- Kynurenic Acid inhibits the reaction [lipopolysaccharide, E coli O55-B5 results in increased activity of MPO protein] (PMID 35123988)
- [lipopolysaccharide, E coli O55-B5 co-treated with Galactosamine] results in increased activity of MPO protein (PMID 30550845)
- lipoxin A4 inhibits the reaction [lipopolysaccharide, E coli O55-B5 results in increased activity of MPO protein] (PMID 29969931)
- MPO protein affects the reaction [lipopolysaccharide, E coli O55-B5 results in decreased expression of XPA protein] (PMID 19917589)
- ONO 1301 inhibits the reaction [[Galactosamine co-treated with lipopolysaccharide, E coli O55-B5] results in increased expression of MPO protein] (PMID 28887131)
- Synephrine inhibits the reaction [lipopolysaccharide, E coli O55-B5 results in increased expression of MPO protein] (PMID 24487736)
- [lipopolysaccharide, E coli O55-B5 co-treated with Cannabidiol] results in decreased expression of MR1 mRNA (PMID 30742662)
- Folic Acid inhibits the reaction [lipopolysaccharide, E coli O55-B5 results in decreased expression of MRC1 mRNA] (PMID 27738387)
- [lipopolysaccharide, E coli O55-B5 co-treated with Particulate Matter] results in increased expression of MT1 mRNA (PMID 15522845)
- [lipopolysaccharide, E coli O55-B5 co-treated with Vehicle Emissions] results in increased expression of MT1 mRNA (PMID 15522845)
- Particulate Matter promotes the reaction [lipopolysaccharide, E coli O55-B5 results in increased expression of MT1 mRNA] (PMID 15522845)
- Vehicle Emissions promotes the reaction [lipopolysaccharide, E coli O55-B5 results in increased expression of MT1 mRNA] (PMID 15522845)
- [trovafloxacin co-treated with lipopolysaccharide, E coli O55-B5] results in increased expression of MT1E mRNA (PMID 18930950)
- [lipopolysaccharide, E coli O55-B5 co-treated with Particulate Matter] results in increased expression of MT2 mRNA (PMID 15522845)
- [lipopolysaccharide, E coli O55-B5 co-treated with Vehicle Emissions] results in increased expression of MT2 mRNA (PMID 15522845)
- Particulate Matter promotes the reaction [lipopolysaccharide, E coli O55-B5 results in increased expression of MT2 mRNA] (PMID 15522845)
- Vehicle Emissions promotes the reaction [lipopolysaccharide, E coli O55-B5 results in increased expression of MT2 mRNA] (PMID 15522845)
- 4,6-dimorpholino-N-(4-nitrophenyl)-1,3,5-triazin-2-amine inhibits the reaction [nuciferine inhibits the reaction [lipopolysaccharide, E coli O55-B5 results in increased phosphorylation of MTOR protein]] (PMID 37734199)
- dorsomorphin inhibits the reaction [nuciferine inhibits the reaction [lipopolysaccharide, E coli O55-B5 results in increased phosphorylation of MTOR protein]] (PMID 37734199)
- [lipopolysaccharide, E coli O55-B5 co-treated with Galactosamine] results in increased phosphorylation of MTOR protein (PMID 37934488)
- nuciferine inhibits the reaction [lipopolysaccharide, E coli O55-B5 results in increased phosphorylation of MTOR protein] (PMID 37734199)
- 6-methoxyflavone inhibits the reaction [lipopolysaccharide, E coli O55-B5 results in increased expression of MYD88 protein] (PMID 35272244)
- Acetylcysteine inhibits the reaction [lipopolysaccharide, E coli O55-B5 results in increased expression of MYD88 mRNA] (PMID 37369159)
- fuzheng huayu inhibits the reaction [[lipopolysaccharide, E coli O55-B5 co-treated with Adenosine Triphosphate] results in increased expression of MYD88 protein] (PMID 37544346)
- [lipopolysaccharide, E coli O55-B5 co-treated with Adenosine Triphosphate] results in increased expression of MYD88 protein (PMID 37544346)
- nuciferine inhibits the reaction [lipopolysaccharide, E coli O55-B5 results in increased expression of MYD88 protein] (PMID 37734199)
- S-allylmercapto-N-acetylcysteine inhibits the reaction [lipopolysaccharide, E coli O55-B5 results in increased expression of MYD88 mRNA] (PMID 37369159)
- [trovafloxacin co-treated with lipopolysaccharide, E coli O55-B5] results in increased expression of MYD88 mRNA (PMID 18930950)
- [lipopolysaccharide, E coli O55-B5 co-treated with Cannabidiol] results in increased expression of NDRG1 mRNA (PMID 30742662)
- [lipopolysaccharide, E coli O55-B5 co-treated with Dronabinol] results in increased expression of NDRG1 mRNA (PMID 30742662)
- Resveratrol inhibits the reaction [lipopolysaccharide, E coli O55-B5 results in decreased expression of NDUFB8 protein] (PMID 24041027)
- tin protoporphyrin IX inhibits the reaction [Resveratrol inhibits the reaction [lipopolysaccharide, E coli O55-B5 results in decreased expression of NDUFB8 protein]] (PMID 24041027)
- [trovafloxacin co-treated with lipopolysaccharide, E coli O55-B5] results in increased expression of NEDD4L mRNA (PMID 18930950)
- [trovafloxacin co-treated with lipopolysaccharide, E coli O55-B5] results in increased expression of NEDD9 mRNA (PMID 18930950)
- [Adenosine Triphosphate co-treated with lipopolysaccharide, E coli O55-B5] promotes the reaction [NLRP3 protein binds to NEK7 protein] (PMID 36627344)
- [lipopolysaccharide, E coli O55-B5 co-treated with Cannabidiol] results in decreased expression of NFATC2 mRNA (PMID 30742662)
- 2''-galloylhyperin promotes the reaction [lipopolysaccharide, E coli O55-B5 results in increased expression of NFE2L2 protein] (PMID 30849337)
- Acetylcysteine inhibits the reaction [lipopolysaccharide, E coli O55-B5 results in decreased expression of NFE2L2 protein] (PMID 37369159)
- asperuloside inhibits the reaction [lipopolysaccharide, E coli O55-B5 affects the localization of NFE2L2 protein] (PMID 33974900)
- beraprost inhibits the reaction [[Galactosamine co-treated with lipopolysaccharide, E coli O55-B5] results in increased expression of NFE2L2 mRNA] (PMID 28887131)
- corynoline promotes the reaction [lipopolysaccharide, E coli O55-B5 results in increased expression of NFE2L2 protein] (PMID 34477289)
- Dexamethasone promotes the reaction [lipopolysaccharide, E coli O55-B5 results in increased expression of NFE2L2 protein] (PMID 30849337)
- [Galactosamine co-treated with lipopolysaccharide, E coli O55-B5] results in increased expression of NFE2L2 mRNA (PMID 28887131)
- Geraniin promotes the reaction [lipopolysaccharide, E coli O55-B5 affects the localization of NFE2L2 protein] (PMID 27181634)
- [lipopolysaccharide, E coli O55-B5 co-treated with asperuloside] results in increased expression of NFE2L2 protein (PMID 33974900)
- NFE2L2 gene mutant form inhibits the reaction [[lipopolysaccharide, E coli O55-B5 co-treated with arsenite] results in increased expression of NQO1 mRNA] (PMID 25680285)
- ONO 1301 inhibits the reaction [[Galactosamine co-treated with lipopolysaccharide, E coli O55-B5] results in increased expression of NFE2L2 mRNA] (PMID 28887131)
- S-allylmercapto-N-acetylcysteine inhibits the reaction [lipopolysaccharide, E coli O55-B5 results in decreased expression of NFE2L2 protein] (PMID 37369159)
- tempol inhibits the reaction [lipopolysaccharide, E coli O55-B5 results in decreased expression of NFE2L2 protein] (PMID 38454815)
- 7-oxozeanol inhibits the reaction [lipopolysaccharide, E coli O55-B5 results in increased phosphorylation of NFKB1 protein] (PMID 21138416)
- Acetylcysteine inhibits the reaction [Drugs, Chinese Herbal inhibits the reaction [lipopolysaccharide, E coli O55-B5 affects the localization of NFKB1 protein]] (PMID 19642688)
- bisphenol A diglycidyl ether affects the reaction [[cobaltous chloride co-treated with lipopolysaccharide, E coli O55-B5 co-treated with Phloretin] results in increased expression of NFKB1 mRNA] (PMID 32408695)
- [cobaltous chloride co-treated with lipopolysaccharide, E coli O55-B5 co-treated with Phloretin] results in increased expression of NFKB1 mRNA (PMID 32408695)
- Drugs, Chinese Herbal inhibits the reaction [lipopolysaccharide, E coli O55-B5 affects the localization of NFKB1 protein] (PMID 19642688)
- Acetylcysteine inhibits the reaction [Drugs, Chinese Herbal inhibits the reaction [lipopolysaccharide, E coli O55-B5 results in increased expression of NFKB2 protein]] (PMID 19642688)
- Drugs, Chinese Herbal inhibits the reaction [lipopolysaccharide, E coli O55-B5 results in increased expression of NFKB2 protein] (PMID 19642688)
- 1,2-bis(2-aminophenoxy)ethane N,N,N',N'-tetraacetic acid acetoxymethyl ester inhibits the reaction [mitochondrial uncoupler BAM15 inhibits the reaction [lipopolysaccharide, E coli O55-B5 results in increased phosphorylation of NFKBIA protein]] (PMID 33524445)
- 1,2-bis(2-aminophenoxy)ethane N,N,N',N'-tetraacetic acid acetoxymethyl ester inhibits the reaction [Niclosamide inhibits the reaction [lipopolysaccharide, E coli O55-B5 results in increased phosphorylation of NFKBIA protein]] (PMID 33524445)
- 1,2-naphthoquinone inhibits the reaction [lipopolysaccharide, E coli O55-B5 results in increased phosphorylation of and results in increased degradation of NFKBIA protein] (PMID 21139339)
- 1,7-dimethylxanthine inhibits the reaction [lipopolysaccharide, E coli O55-B5 results in increased expression of NFKBIA mRNA] (PMID 19962977)
- 1-hydroxy-2-naphthoic acid analog inhibits the reaction [lipopolysaccharide, E coli O55-B5 results in increased degradation of NFKBIA protein] (PMID 21667204)
- 2-(1-carboxy-2-(3-(3,5-dichlorobenzyl)-3H-imidazol-4-yl)ethylamino)-4-methylpentanoic acid inhibits the reaction [lipoxin A4 inhibits the reaction [lipopolysaccharide, E coli O55-B5 results in increased degradation of NFKBIA protein]] (PMID 29969931)
- 2''-galloylhyperin inhibits the reaction [lipopolysaccharide, E coli O55-B5 results in decreased expression of NFKBIA protein] (PMID 30849337)
- 3,5-dibromo-4-(3,4-dimethoxyphenyl)-1H-pyrrole-2-carboxylic acid ethyl ester analog inhibits the reaction [lipopolysaccharide, E coli O55-B5 results in increased phosphorylation of NFKBIA protein] (PMID 29247640)
- 3-aminobenzamide inhibits the reaction [lipopolysaccharide, E coli O55-B5 results in increased expression of NFKBIA mRNA] (PMID 19962977)
- 3-oxo-29-noroleana-1,9(11),12-trien-2,20-dicarbonitrile inhibits the reaction [lipopolysaccharide, E coli O55-B5 results in increased phosphorylation of and affects the localization of NFKBIA protein] (PMID 23373965)
- 4-naphthalene-1-yl-3a,4,5,9b-tetrahydro-3-H-cyclopenta(c)quinoline-8-sulfonic acid amide inhibits the reaction [lipopolysaccharide, E coli O55-B5 results in increased expression of NFKBIA mRNA] (PMID 28867753)
- 6-methoxyflavone inhibits the reaction [lipopolysaccharide, E coli O55-B5 results in increased phosphorylation of NFKBIA protein] (PMID 35272244)
- 7-Ala-angiotensin (1-7) inhibits the reaction [lipoxin A4 inhibits the reaction [lipopolysaccharide, E coli O55-B5 results in increased degradation of NFKBIA protein]] (PMID 29969931)
- Acetylcysteine inhibits the reaction [lipopolysaccharide, E coli O55-B5 results in decreased expression of NFKBIA protein] (PMID 37369159)
- Arsenic Trioxide inhibits the reaction [lipopolysaccharide, E coli O55-B5 results in decreased expression of NFKBIA protein] (PMID 38237221)
- butyloxycarbonyl-phenylalanyl-leucyl-phenylalanyl-leucyl-phenylalanine inhibits the reaction [lipoxin A4 inhibits the reaction [lipopolysaccharide, E coli O55-B5 results in increased degradation of NFKBIA protein]] (PMID 29969931)
- Chloroquine inhibits the reaction [lipopolysaccharide, E coli O55-B5 results in increased phosphorylation of NFKBIA protein] (PMID 28134560)
- corynoline inhibits the reaction [lipopolysaccharide, E coli O55-B5 results in increased phosphorylation of NFKBIA protein] (PMID 34477289)
- Dexamethasone inhibits the reaction [lipopolysaccharide, E coli O55-B5 results in decreased expression of NFKBIA protein] (PMID 30849337)
- Folic Acid inhibits the reaction [lipopolysaccharide, E coli O55-B5 results in increased phosphorylation of NFKBIA protein] (PMID 27738387)
- genipin inhibits the reaction [lipopolysaccharide, E coli O55-B5 results in increased phosphorylation of NFKBIA protein] (PMID 27262946)
- Geraniin inhibits the reaction [lipopolysaccharide, E coli O55-B5 results in increased degradation of NFKBIA protein] (PMID 27181634)
- geraniol inhibits the reaction [[lipopolysaccharide, E coli O55-B5 co-treated with Galactosamine] results in increased expression of NFKBIA mRNA] (PMID 30550845)
- geraniol inhibits the reaction [[lipopolysaccharide, E coli O55-B5 co-treated with Galactosamine] results in increased expression of NFKBIA protein modified form] (PMID 30550845)
- geraniol inhibits the reaction [lipopolysaccharide, E coli O55-B5 results in increased expression of NFKBIA protein modified form] (PMID 29050341)
- Glycyrrhetinic Acid inhibits the reaction [lipopolysaccharide, E coli O55-B5 results in increased phosphorylation of and affects the localization of NFKBIA protein] (PMID 23373965)
- GW 506033X inhibits the reaction [lipopolysaccharide, E coli O55-B5 results in increased phosphorylation of NFKBIA protein] (PMID 28511573)
- Kynurenic Acid inhibits the reaction [lipopolysaccharide, E coli O55-B5 results in increased phosphorylation of NFKBIA protein] (PMID 35123988)
- leonurine inhibits the reaction [lipopolysaccharide, E coli O55-B5 results in increased phosphorylation of NFKBIA protein] (PMID 31005592)
- ligustilide inhibits the reaction [lipopolysaccharide, E coli O55-B5 results in decreased expression of and results in increased phosphorylation of NFKBIA protein] (PMID 33130971)
- [lipopolysaccharide, E coli O55-B5 co-treated with Galactosamine] results in increased expression of NFKBIA mRNA (PMID 30550845)
- [lipopolysaccharide, E coli O55-B5 co-treated with Galactosamine] results in increased expression of NFKBIA protein modified form (PMID 30550845)
- lipopolysaccharide, E coli O55-B5 results in decreased expression of and results in increased phosphorylation of NFKBIA protein (PMID 33130971, 33524445)
- lipopolysaccharide, E coli O55-B5 results in increased phosphorylation of and affects the localization of NFKBIA protein (PMID 23373965)
- lipopolysaccharide, E coli O55-B5 results in increased phosphorylation of and results in increased degradation of NFKBIA protein (PMID 21139339, 24487736)
- lipoxin A4 inhibits the reaction [lipopolysaccharide, E coli O55-B5 results in increased degradation of NFKBIA protein] (PMID 29969931)
- methyllycaconitine inhibits the reaction [4-naphthalene-1-yl-3a,4,5,9b-tetrahydro-3-H-cyclopenta(c)quinoline-8-sulfonic acid amide inhibits the reaction [lipopolysaccharide, E coli O55-B5 results in increased expression of NFKBIA mRNA]] (PMID 28867753)
- mitochondrial uncoupler BAM15 inhibits the reaction [lipopolysaccharide, E coli O55-B5 results in increased phosphorylation of NFKBIA protein] (PMID 33524445)
- Niclosamide inhibits the reaction [lipopolysaccharide, E coli O55-B5 results in increased phosphorylation of NFKBIA protein] (PMID 33524445)
- nimbolide inhibits the reaction [lipopolysaccharide, E coli O55-B5 results in decreased expression of NFKBIA protein] (PMID 34780724)
- nuciferine inhibits the reaction [lipopolysaccharide, E coli O55-B5 results in increased phosphorylation of NFKBIA protein] (PMID 30056259, 37734199)
- Resveratrol inhibits the reaction [lipopolysaccharide, E coli O55-B5 results in increased phosphorylation of NFKBIA protein] (PMID 25651848)
- S-allylmercapto-N-acetylcysteine inhibits the reaction [lipopolysaccharide, E coli O55-B5 results in decreased expression of NFKBIA protein] (PMID 37369159)
- Selenium inhibits the reaction [lipopolysaccharide, E coli O55-B5 results in increased degradation of NFKBIA protein] (PMID 17630198)
- Synephrine inhibits the reaction [lipopolysaccharide, E coli O55-B5 results in increased phosphorylation of and results in increased degradation of NFKBIA protein] (PMID 24487736)
- [trovafloxacin co-treated with lipopolysaccharide, E coli O55-B5] results in increased expression of NFKBIA mRNA (PMID 18930950)
- USP25 protein affects the reaction [Chloroquine inhibits the reaction [lipopolysaccharide, E coli O55-B5 results in increased phosphorylation of NFKBIA protein]] (PMID 28134560)
- 3,5-dibromo-4-(3,4-dimethoxyphenyl)-1H-pyrrole-2-carboxylic acid ethyl ester affects the reaction [lipopolysaccharide, E coli O55-B5 results in increased degradation of NFKBIB protein] (PMID 26790578)
- [trovafloxacin co-treated with lipopolysaccharide, E coli O55-B5] results in increased expression of NFKBIZ mRNA (PMID 18930950)
- [lipopolysaccharide, E coli O55-B5 co-treated with Particulate Matter] results in increased expression of NGP mRNA (PMID 15522845)
- [lipopolysaccharide, E coli O55-B5 co-treated with Vehicle Emissions] results in increased expression of NGP mRNA (PMID 15522845)
- [trovafloxacin co-treated with lipopolysaccharide, E coli O55-B5] results in increased expression of NHERF1 mRNA (PMID 18930950)
- 3-(5-(4-(cyclopentyloxy)-2-hydroxybenzoyl)-2-((3-hydroxy-1,2-benzisoxazol-6-yl)methoxy)phenyl)propionic acid inhibits the reaction [lipopolysaccharide, E coli O55-B5 results in increased expression of NLRP3 mRNA] (PMID 39389441)
- 3-methyladenine inhibits the reaction [jujuboside A inhibits the reaction [lipopolysaccharide, E coli O55-B5 results in increased expression of NLRP3 protein]] (PMID 36502962)
- 4-hydroxybenzoic acid inhibits the reaction [lipopolysaccharide, E coli O55-B5 results in increased expression of NLRP3 mRNA] (PMID 39389441)
- 4-hydroxybenzoic acid promotes the reaction [3-(5-(4-(cyclopentyloxy)-2-hydroxybenzoyl)-2-((3-hydroxy-1,2-benzisoxazol-6-yl)methoxy)phenyl)propionic acid inhibits the reaction [lipopolysaccharide, E coli O55-B5 results in increased expression of NLRP3 mRNA]] (PMID 39389441)
- [Adenosine Triphosphate co-treated with lipopolysaccharide, E coli O55-B5] promotes the reaction [NLRP3 protein binds to PYCARD protein] (PMID 36627344)
- [Adenosine Triphosphate co-treated with lipopolysaccharide, E coli O55-B5] results in increased activity of NLRP3 protein (PMID 36627344)
- [Adenosine Triphosphate co-treated with lipopolysaccharide, E coli O55-B5] results in increased expression of NLRP3 protein (PMID 33524445)
- Carbonyl Cyanide m-Chlorophenyl Hydrazone inhibits the reaction [[Adenosine Triphosphate co-treated with lipopolysaccharide, E coli O55-B5] results in increased expression of NLRP3 protein] (PMID 33524445)
- dapansutrile inhibits the reaction [[lipopolysaccharide, E coli O55-B5 co-treated with Nigericin] promotes the reaction [PYCARD protein binds to NLRP3 protein]] (PMID 29378952)
- fuzheng huayu inhibits the reaction [[lipopolysaccharide, E coli O55-B5 co-treated with Adenosine Triphosphate] results in increased expression of NLRP3 mRNA] (PMID 37544346)
- fuzheng huayu inhibits the reaction [[lipopolysaccharide, E coli O55-B5 co-treated with Adenosine Triphosphate] results in increased secretion of NLRP3 protein] (PMID 37544346)
- genipin inhibits the reaction [lipopolysaccharide, E coli O55-B5 results in increased expression of NLRP3 protein] (PMID 27262946)
- jujuboside A inhibits the reaction [lipopolysaccharide, E coli O55-B5 results in increased expression of NLRP3 protein] (PMID 36502962)
- [lipopolysaccharide, E coli O55-B5 co-treated with Adenosine Triphosphate] results in increased expression of NLRP3 mRNA (PMID 29378952, 37544346)
- [lipopolysaccharide, E coli O55-B5 co-treated with Adenosine Triphosphate] results in increased secretion of NLRP3 protein (PMID 37544346)
- [lipopolysaccharide, E coli O55-B5 co-treated with Nigericin] binds to [PYCARD protein binds to NLRP3 protein] (PMID 29378952)
- [lipopolysaccharide, E coli O55-B5 co-treated with Nigericin] promotes the reaction [PYCARD protein binds to NLRP3 protein] (PMID 29378952)
- mitochondrial uncoupler BAM15 inhibits the reaction [[Adenosine Triphosphate co-treated with lipopolysaccharide, E coli O55-B5] results in increased expression of NLRP3 protein] (PMID 33524445)
- Niclosamide inhibits the reaction [[Adenosine Triphosphate co-treated with lipopolysaccharide, E coli O55-B5] results in increased expression of NLRP3 protein] (PMID 33524445)
- tabersonine inhibits the reaction [[Adenosine Triphosphate co-treated with lipopolysaccharide, E coli O55-B5] promotes the reaction [NLRP3 protein binds to PYCARD protein]] (PMID 36627344)
- tabersonine inhibits the reaction [[Adenosine Triphosphate co-treated with lipopolysaccharide, E coli O55-B5] results in increased activity of NLRP3 protein] (PMID 36627344)
- tabersonine inhibits the reaction [lipopolysaccharide, E coli O55-B5 results in increased activity of NLRP3 protein] (PMID 36627344)
- Tetrachlorodibenzodioxin promotes the reaction [lipopolysaccharide, E coli O55-B5 results in increased expression of NLRP3 protein] (PMID 29885354)
- [trovafloxacin co-treated with lipopolysaccharide, E coli O55-B5] results in increased expression of NOCT mRNA (PMID 18930950)
- 1,1-dimethylbutyl-1-deoxy-Delta(9)-THC inhibits the reaction [lipopolysaccharide, E coli O55-B5 results in increased expression of NOS2 protein] (PMID 30620895)
- 1,2-naphthoquinone inhibits the reaction [[lipopolysaccharide, E coli O55-B5 results in increased expression of NOS2 protein] which results in increased chemical synthesis of Nitric Oxide] (PMID 21139339)
- 1-hydroxy-2-naphthoic acid analog inhibits the reaction [lipopolysaccharide, E coli O55-B5 results in increased expression of NOS2 mRNA] (PMID 21667204)
- 1-hydroxy-2-naphthoic acid analog inhibits the reaction [lipopolysaccharide, E coli O55-B5 results in increased expression of NOS2 protein] (PMID 21667204)
- 2-amino-3-(4'-N,N-bis(2-chloroethyl)amino)phenylpropionic acid N-oxide inhibits the reaction [[Formaldehyde co-treated with lipopolysaccharide, E coli O55-B5] results in increased expression of NOS2 protein] (PMID 37105513)
- 2-chloro-5-nitrobenzanilide inhibits the reaction [ligustilide inhibits the reaction [lipopolysaccharide, E coli O55-B5 results in increased expression of NOS2 mRNA]] (PMID 33130971)
- 3,5-dibromo-4-(3,4-dimethoxyphenyl)-1H-pyrrole-2-carboxylic acid ethyl ester inhibits the reaction [lipopolysaccharide, E coli O55-B5 results in increased expression of NOS2 protein] (PMID 26790578)
- 3-methyladenine inhibits the reaction [jujuboside A inhibits the reaction [lipopolysaccharide, E coli O55-B5 results in increased expression of NOS2 protein]] (PMID 36502962)
- 3-oxo-29-noroleana-1,9(11),12-trien-2,20-dicarbonitrile inhibits the reaction [lipopolysaccharide, E coli O55-B5 results in increased expression of NOS2 mRNA] (PMID 23373965)
- 3-oxo-29-noroleana-1,9(11),12-trien-2,20-dicarbonitrile inhibits the reaction [lipopolysaccharide, E coli O55-B5 results in increased expression of NOS2 protein] (PMID 23373965)
- (5-formylfuran-2-yl)methyl 4-hydroxy-2-methylenebutanoate inhibits the reaction [lipopolysaccharide, E coli O55-B5 results in increased expression of NOS2 mRNA] (PMID 24021941)
- (5-formylfuran-2-yl)methyl 4-hydroxy-2-methylenebutanoate inhibits the reaction [lipopolysaccharide, E coli O55-B5 results in increased expression of NOS2 protein] (PMID 24021941)
- 6-methoxyflavone inhibits the reaction [lipopolysaccharide, E coli O55-B5 results in increased expression of NOS2 protein] (PMID 35272244)
- Acetylcysteine inhibits the reaction [Drugs, Chinese Herbal inhibits the reaction [lipopolysaccharide, E coli O55-B5 results in increased expression of NOS2 protein]] (PMID 19642688)
- Acetylcysteine inhibits the reaction [lipopolysaccharide, E coli O55-B5 results in increased expression of NOS2 mRNA] (PMID 37369159)
- Acetylcysteine inhibits the reaction [lipopolysaccharide, E coli O55-B5 results in increased expression of NOS2 protein] (PMID 37369159)
- caryophyllene inhibits the reaction [lipopolysaccharide, E coli O55-B5 results in increased expression of NOS2 protein] (PMID 30620895)
- Drugs, Chinese Herbal inhibits the reaction [lipopolysaccharide, E coli O55-B5 results in increased expression of NOS2 mRNA] (PMID 19642688)
- Drugs, Chinese Herbal inhibits the reaction [lipopolysaccharide, E coli O55-B5 results in increased expression of NOS2 protein] (PMID 19642688)
- Ethanol promotes the reaction [lipopolysaccharide, E coli O55-B5 results in increased activity of NOS2 protein] (PMID 33516661)
- Folic Acid inhibits the reaction [lipopolysaccharide, E coli O55-B5 results in increased expression of NOS2 mRNA] (PMID 27738387)
- Folic Acid inhibits the reaction [lipopolysaccharide, E coli O55-B5 results in increased expression of NOS2 protein] (PMID 27738387)
- [Formaldehyde co-treated with lipopolysaccharide, E coli O55-B5] results in increased expression of NOS2 protein (PMID 37105513)
- Geraniin inhibits the reaction [lipopolysaccharide, E coli O55-B5 results in increased expression of and results in increased activity of NOS2 protein] (PMID 27181634)
- geraniol inhibits the reaction [lipopolysaccharide, E coli O55-B5 results in increased expression of NOS2 protein] (PMID 29050341)
- Glycyrrhetinic Acid inhibits the reaction [lipopolysaccharide, E coli O55-B5 results in increased expression of NOS2 protein] (PMID 23373965)
- Glycyrrhizic Acid inhibits the reaction [lipopolysaccharide, E coli O55-B5 results in increased expression of NOS2 mRNA] (PMID 23373965)
- Hemin promotes the reaction [hesperetin inhibits the reaction [lipopolysaccharide, E coli O55-B5 results in increased expression of NOS2 protein]] (PMID 15316927)
- Hemin promotes the reaction [naringenin inhibits the reaction [lipopolysaccharide, E coli O55-B5 results in increased expression of NOS2 protein]] (PMID 15316927)
- hesperetin inhibits the reaction [lipopolysaccharide, E coli O55-B5 results in increased expression of NOS2 mRNA] (PMID 15316927)
- hesperetin inhibits the reaction [lipopolysaccharide, E coli O55-B5 results in increased expression of NOS2 protein] (PMID 15316927)
- iodopravadoline inhibits the reaction [1,1-dimethylbutyl-1-deoxy-Delta(9)-THC inhibits the reaction [lipopolysaccharide, E coli O55-B5 results in increased expression of NOS2 protein]] (PMID 30620895)
- iodopravadoline inhibits the reaction [caryophyllene inhibits the reaction [lipopolysaccharide, E coli O55-B5 results in increased expression of NOS2 protein]] (PMID 30620895)
- Ivermectin inhibits the reaction [lipopolysaccharide, E coli O55-B5 results in increased expression of NOS2 mRNA] (PMID 19168156)
- Ivermectin inhibits the reaction [lipopolysaccharide, E coli O55-B5 results in increased expression of NOS2 protein] (PMID 19168156)
- jujuboside A inhibits the reaction [lipopolysaccharide, E coli O55-B5 results in increased expression of NOS2 protein] (PMID 36502962)
- ligustilide inhibits the reaction [lipopolysaccharide, E coli O55-B5 results in increased expression of NOS2 mRNA] (PMID 33130971)
- [lipopolysaccharide, E coli O55-B5 co-treated with Dronabinol] results in decreased expression of NOS2 mRNA (PMID 30742662)
- lipopolysaccharide, E coli O55-B5 results in increased expression of and results in increased activity of NOS2 protein (PMID 27181634)
- [lipopolysaccharide, E coli O55-B5 results in increased expression of NOS2 protein] which results in increased chemical synthesis of Nitric Oxide (PMID 21139339)
- naringenin inhibits the reaction [lipopolysaccharide, E coli O55-B5 results in increased expression of NOS2 mRNA] (PMID 15316927)
